TOP2A-dsDNA (Toppisomerase II-A-5'dsDNA)
Signalling relations curated in SPIKE. Organism: Homo sapiens.
Topoisomerase II (Top2) activity involves an intermediate in which the topoisomerase is covalently bound to a DNA double-strand break via a 5'-phosphotyrosyl bond. Altho

Complex with members: dsDNA, TOP2A
Upstream: TDP2 inhibits (-) TOP2A-dsDNA by physical interaction, acting on TOP2A [Zeng 2011, PMID 21030584]